Reaction catalysed:
- carbamoyl phosphate + a 3-hydroxymethylceph-3-em-4-carboxylate = phosphate + a 3-carbamoyloxymethylcephem

This is EC 2.1.3.7, 3-hydroxymethylcephem carbamoyltransferase.
Class: Transferases (EC 2.-.-.-) > Transferring one-carbon groups (EC 2.1.-.-) > Carboxy- and carbamoyltransferases (EC 2.1.3.-)
Comments:
- Acts on a wide range of 3-hydroxymethylcephems (a subclass of the cephalosporin antibiotics).
- Activated by ATP.
